YY1 (Homo sapiens): relations recorded in Comparative Toxicogenomics Database
This database curates links between chemicals and genes. Its gene-to-gene pairs are inferred by rule, often only because both genes are linked to the same chemical, so the cited papers may not show a direct effect.

YY1 controls expression of PPARGC1A [PMID 18046414, 35445903]; RRM2.
YY1 has its expression controlled by MTOR [PMID 35445903]; TP53 [PMID 19946333].
YY1 has its state changed by AGL [PMID 24700805, 35445903]; AHR [PMID 8738555, 35445903]; DEK [PMID 28558019, 35445903]; ESR1 [PMID 31520823, 35445903]; F2 [PMID 2125206, 34800614]; FAM66C [PMID 34418280, 35445903]; FGF21 [PMID 15902306, 35445903]; G3BP1 [PMID 35445903, 35945655]; HNF1B [PMID 32623698, 35445903]; IGF1 [PMID 29330302, 35445903]; IL6 [PMID 24576911, 34800614]; INS [PMID 3511099, 7956951, 8725009, 8895337, 9589670, 11162573 and 20 more]; KCND2 [PMID 34418280, 35445903]; LEP [PMID 10965932, 34800614]; LPL [PMID 20628023, 35445903]; MIR23B [PMID 34418280, 35445903]; NAT2 [PMID 35445903]; NR0B2 [PMID 22062806, 35445903]; NR1I2 [PMID 24204015, 26616219, 35445903]; NUPR1 [PMID 16822955, 35445903]; OGA; PKM [PMID 22574221, 35445903]; PON2 [PMID 16185677, 35445903]; PPARA [PMID 20404010, 35445903]; PPARG [PMID 32623698, 35445903].
YY1 has its state changed by RBP4 [PMID 31228551, 35445903]; RETN [PMID 14671216, 35445903]; RNASEL [PMID 24651439, 35445903]; SGK2 [PMID 24204015, 35445903]; SLC11A2 [PMID 23764342, 34800614]; SLC2A1 [PMID 21265952, 23615963, 35445903]; SLC30A10 [PMID 22926781, 24576911, 26628504, 28860195, 34800614]; SLC39A14 [PMID 24576911, 28860195, 34800614]; SLC40A1 [PMID 22178646, 34800614]; SLC5A1 [PMID 23927891, 35445903]; TF [PMID 8782865, 34800614]; TNF [PMID 7956951, 20943792, 35445903]; TRPV6 [PMID 21146870, 34800614]; YWHAZ [PMID 35445903, 35945655].
YY1 is affected by (R,R,R)-alpha-tocopherol [PMID 34310962]; 2-methylcholine [PMID 21179406]; Arsenic Trioxide [PMID 21792014, 26046465]; Delta(9)-tetrahydrocannabinol [PMID 29691375]; Glucose [PMID 35445903]; Manganese [PMID 34310962, 34800614]; N-acetyl-L-cysteine [PMID 34310962]; N-methyl-N'-nitro-N-nitrosoguanidine [PMID 26921499]; Vitamin E [PMID 19244175]; acrolein [PMID 32699268]; acrylamide [PMID 32763439]; aflatoxin B1 [PMID 21641981, 27153756, 30157460]; alpha-pinene [PMID 32699268]; artesunate [PMID 19513562]; benzo[a]pyrene [PMID 26238291, 30157460]; benzo[a]pyrene diol epoxide I [PMID 20018196, 26238291]; bisphenol A [PMID 31601247, 32363662]; cadmium sulfate [PMID 18654764]; cobalt dichloride [PMID 18654764, 19376846]; copper(II) sulfate [PMID 19549813]; disodium selenite [PMID 18175754]; enzyme inhibitor [PMID 23301498]; fulvestrant [PMID 31601247]; hesperidin [PMID 34800614]; hydrogen peroxide [PMID 21179406].
YY1 is affected by lead(II) chloride [PMID 18654764]; methapyrilene [PMID 30157460]; ozone [PMID 32699268]; phorbol 13-acetate 12-myristate [PMID 32363662]; sodium arsenite [PMID 29319823]; sunitinib [PMID 31533062]; valproic acid [PMID 21427059, 23179753, 25979313, 29154799]; volatile organic compound [PMID 32699268].
YY1 is in a complex with HDAC1; HDAC3; MTOR; PPARGC1A; RRM2; SLC1A2.